One subsystem of iSFV_1184, a genome-scale metabolic model of Shigella flexneri 5 str. 8401: 22 reactions and 23 genes.

reaction | equation | compartment | EC | gene rule | PMID
3-deoxy-D-arabino-heptulosonate 7-phosphate synthetase | D-Erythrose 4-phosphate + H2O + Phosphoenolpyruvate → 2-Dehydro-3-deoxy-D-arabino-heptonate 7-phosphate + Phosphate | cytosol | 2.5.1.54 | aroF [SFV_2870] or aroG [SFV_0586] or aroH [SFV_1520] | -
3-dehydroquinate synthase | 2-Dehydro-3-deoxy-D-arabino-heptonate 7-phosphate → 3-Dehydroquinate + Phosphate | cytosol | 4.2.3.4 | aroB [SFV_3394] | -
3-dehydroquinate dehydratase, irreversible | 3-Dehydroquinate → 3-Dehydroshikimate + H2O | cytosol | 4.2.1.10 | aroD [SFV_1719] | -
Shikimate dehydrogenase | 3-Dehydroshikimate + H+ + NADPH ⇌ NADP+ + Shikimate | cytosol | 1.1.1.25, 1.1.1.282 | ydiB [SFV_1718] or aroE [SFV_3302] | -
Shikimate kinase | ATP + Shikimate → ADP + H+ + Shikimate 5-phosphate | cytosol | 2.7.1.71 | aroK [SFV_3395] or aroL [SFV_0353] | -
3-phosphoshikimate 1-carboxyvinyltransferase | Phosphoenolpyruvate + Shikimate 5-phosphate ⇌ 5-O-(1-Carboxyvinyl)-3-phosphoshikimate + Phosphate | cytosol | 2.5.1.19 | aroA [SFV_0908] | -
Chorismate synthase | 5-O-(1-Carboxyvinyl)-3-phosphoshikimate → Chorismate + Phosphate | cytosol | 4.2.3.5 | aroC [SFV_2398] | -
Anthranilate synthase | Chorismate + L-Glutamine → Anthranilate + L-Glutamate + H+ + Pyruvate | cytosol | 4.1.3.27 | trpD [SFV_1277] and trpE [SFV_1278] | -
Anthranilate phosphoribosyltransferase | Anthranilate + 5-Phospho-alpha-D-ribose 1-diphosphate → Diphosphate + N-(5-Phospho-D-ribosyl)anthranilate | cytosol | 2.4.2.18 | trpD [SFV_1277] | -
Phosphoribosylanthranilate isomerase (irreversible) | N-(5-Phospho-D-ribosyl)anthranilate → 1-(2-Carboxyphenylamino)-1-deoxy-D-ribulose 5-phosphate | cytosol | 5.3.1.24 | trpC [SFV_1276] | -
Indole-3-glycerol-phosphate synthase | 1-(2-Carboxyphenylamino)-1-deoxy-D-ribulose 5-phosphate + H+ → C'-(3-Indolyl)-glycerol 3-phosphate + CO2 + H2O | cytosol | 4.1.1.48 | trpC [SFV_1276] | -
Tryptophan synthase (indoleglycerol phosphate) | C'-(3-Indolyl)-glycerol 3-phosphate + L-Serine → Glyceraldehyde 3-phosphate + H2O + L-Tryptophan | cytosol | 4.2.1.20 | trpA [SFV_1274] and trpB [SFV_1275] | -
Tryptophanase (L-tryptophan) | H2O + L-Tryptophan ⇌ Indole + Ammonium + Pyruvate | cytosol | 4.1.99.1 | tnaA [SFV_3805] | -
Tryptophan synthase (indole) | Indole + L-Serine → H2O + L-Tryptophan | cytosol | 4.2.1.122, 4.2.1.20 | trpA [SFV_1274] and trpB [SFV_1275] | -
Tryptophan synthase (indoleglycerol phosphate) | C'-(3-Indolyl)-glycerol 3-phosphate → Glyceraldehyde 3-phosphate + Indole | cytosol | 4.1.2.8, 4.2.1.20 | trpA [SFV_1274] and trpB [SFV_1275] | -
Phenylalanine transaminase | 2-Oxoglutarate + L-Phenylalanine ⇌ L-Glutamate + Phenylpyruvate | cytosol | 2.6.1.57, 2.6.1.5, 2.6.1.9, 2.6.1.1 | tyrB [SFV_4159] or aspC [SFV_0930] or ilvE [SFV_3732] | -
Tyrosine transaminase | 2-Oxoglutarate + L-Tyrosine ⇌ 3-(4-Hydroxyphenyl)pyruvate + L-Glutamate | cytosol | 2.6.1.57, 2.6.1.5, 2.6.1.9, 2.6.1.1 | tyrB [SFV_4159] or aspC [SFV_0930] | -
Chorismate mutase | Chorismate → Prephenate | cytosol | 5.4.99.5 | pheA [SFV_2872] or tyrA [SFV_2871] | -
Prephenate dehydrogenase | NAD+ + Prephenate → 3-(4-Hydroxyphenyl)pyruvate + CO2 + NADH | cytosol | 1.3.1.12 | tyrA [SFV_2871] | -
Prephenate dehydratase | H+ + Prephenate → CO2 + H2O + Phenylpyruvate | cytosol | 4.2.1.91, 4.2.1.51 | pheA [SFV_2872] | -
Quinate dehydrogenase | NAD+ + Quinate ⇌ 3-Dehydroquinate + 2 H+ + NADH | cytosol | 1.1.1.24, 1.1.1.282 | ydiB [SFV_1718] | -
Phospho-L-tyrosine phosphatase (periplasmic) | H2O + Phosphotyrosine → Phosphate + L-Tyrosine | periplasm | - | aphA [SFV_4158] | -

Genes: trpD, trpE, pheA, tyrA, aroC, aroB, aroD, aroF, aroG, aroH, trpC, tyrB, aspC, ilvE, aroA, ydiB, aroE, aroK, aroL, tnaA, trpA, trpB, aphA

Subsystem: Tyrosine, Tryptophan, and Phenylalanine Metabolism